Putative lambdoid prophage e14 transcriptional regulatory protein (croE, b1146, UniProt P75975)

Organism: Escherichia coli K-12 MG1655
General function: DNA binding

Gene Ontology:
Function: DNA binding